Reaction: p-Nitrophenyl-beta-D-mannoside (MNXM168795) + H2O (WATER) = 4-nitrophenol (MNXM526) + beta-D-mannose (MNXM731842)
Not balanced or not checked.
Compounds:
- p-Nitrophenyl-beta-D-mannoside (MNXM168795; sabiorkM:24788)
- H2O (WATER; mnx:WATER), H2O, charge 0, SMILES [H]O[H]
- 4-nitrophenol (MNXM526; chebi:57917), C6H4NO3, charge -1, SMILES O=[N+]([O-])C1=CC=C([O-])C=C1
- beta-D-mannose (MNXM731842; chebi:28563), C6H12O6, charge 0, SMILES OC[C@H]1O[C@@H](O)[C@@H](O)[C@@H](O)[C@@H]1O

The same reaction in each source database:
- SABIO-RK: H2O + p-Nitrophenyl-beta-D-mannoside = beta-D-Mannose + p-Nitrophenol

Names: beta-glucosidase; beta-mannosidase
EC numbers: 3.2.1.21 (beta-glucosidase); 3.2.1.25 (beta-mannosidase)
Source identifiers: SABIO-RK 9870
MetaNetX MNXR134074
